A drug

## Properties
* Type: Peptide
* Sequence: FPTIPLSRLF DNAMLRADRL NQLAFDTYQE FEEAYIPKEQ KYSFLQNPQT SLCFSESIPT PSNREETQQK SNLELLRISL LLIQSWLEPV QFLRSVFANS LVYGASDSNV YDLLKDLEEK IQTLMGRLED GSPRTGQIFK QTYSKFDTNS HNDDALLKNY GLLYCFNADM SRVSTFLRTV QCRSVEGSCG F

## Efficacy
* Growth hormone receptor antagonist

## Diseases
* Acromegaly

## Targets
* GHR

## Pathways of the targets
* Cytokine-cytokine receptor interaction (hsa04060)
* Neuroactive ligand-receptor interaction (hsa04080)
* Growth hormone synthesis, secretion and action (hsa04935)

## Networks
* GHRH-GH-IGF signaling (nt06324)

## Interactions
* Drug interaction

Name of this drug: Pegvisomant (USAN/INN)
KEGG drug D05394
Also called: Pegvisomant (genetical recombination) (JAN); Somavert (TN)

## Classification
* Anatomical Therapeutic Chemical (ATC) classification > H SYSTEMIC HORMONAL PREPARATIONS, EXCL. SEX HORMONES AND INSULINS > H01 PITUITARY AND HYPOTHALAMIC HORMONES AND ANALOGUES > H01A ANTERIOR PITUITARY LOBE HORMONES AND ANALOGUES > H01AX Other anterior pituitary lobe hormones and analogues > H01AX01 Pegvisomant
* USP drug classification > Hormonal Agents, Suppressant (Pituitary) > Pegvisomant
* Therapeutic category of drugs in Japan > 2  Agents affecting individual organs > 24  Hormones > 249  Miscellaneous > 2499  Others
* Target-based classification of drugs > Cytokines and receptors > Cytokine receptors > CSF and other factor receptors > GHR
* New drug approvals in the USA [br08319.html] > New molecular entities and new therapeutic biological products
* New drug approvals in Europe [br08329.html] > European public assessment reports (EPAR) authorised medicine
* New drug approvals in Japan [br08318.html] > Drugs with new active ingredients
* New drug approvals in the USA, Europe and Japan [br08328.html] > Approval dates by FDA, EMA and PMDA

## Comment
* Treatment of acromegaly (competitive inhibition of peripheral growth hormone receptors to block IFG-I production)
* Therapeutic category: 2499
* ATC code: H01AX01
* Product: D05394<JP/US>

## Cross-references
* CAS: 218620-50-9
* PubChem: 47207070
* NIKKAJI: J2.535.243B
